TOP1: innate immunity interactions
Curated in InnateDB. Organism: Homo sapiens.

- CDK2 interacts with TOP1 (physical association). coimmunoprecipitation, embryonic stem cell line, PMID 21319273; affinity chromatography technology, PMID 21319273
- Complex of 13 interactors (physical association). anti tag coimmunoprecipitation, epithelial cell, embryonic kidney cell line, PMID 21903422
- Complex of 37 interactors (physical association). anti tag coimmunoprecipitation, epithelial cell, embryonic kidney cell line, PMID 21903422
- EED interacts with TOP1 (physical association). anti bait coimmunoprecipitation, epithelial cell, prostate gland, PMID 24457600; affinity chromatography technology, PMID 24457600
- HNRNPA1 interacts with TOP1 (physical association). two hybrid, PMID 17481653; affinity chromatography technology, PMID 15848144
- TOP1 interacts with NONO (physical association). two hybrid, PMID 17481653; affinity chromatography technology, PMID 15848144
- TOP1 interacts with SRSF1 (physical association). two hybrid, PMID 17481653; affinity chromatography technology, PMID 15848144; affinity chromatography technology, PMID 20805487
- ZRANB2 interacts with TOP1 (physical association). anti tag coimmunoprecipitation, epithelial cell, embryonic kidney cell line, PMID 26186194